Pregnenolone Carbonitrile
Oryctolagus cuniculus, Comparative Toxicogenomics Database, MeSH D011285

Pregnenolone Carbonitrile results in increased activity of protein:
- NR1I2 (PMID 21742782)
